RHEA:19237: 4-carboxymethyl-4-methylbutenolide mutase

Enzyme classification: EC 5.4.99.14, 4-carboxymethyl-4-methylbutenolide mutase
Equation: 4-methylmuconolactone = 3-methylmuconolactone
Left side:
- 4-methylmuconolactone [4-carboxylatomethyl-4-methylbut-2-en-1,4-olide(1−)]: CHEBI:57888; formula C7H7O4, charge -1; SMILES CC1(CC(=O)[O-])C=CC(=O)O1
Right side:
- 3-methylmuconolactone [4-carboxylatomethyl-3-methylbut-2-en-1,4-olide(1−)]: CHEBI:57883; formula C7H7O4, charge -1; SMILES CC1=CC(=O)OC1CC(=O)[O-]
Reaction SMILES (left to right): CC1(CC(=O)[O-])C=CC(=O)O1>>CC1=CC(=O)OC1CC(=O)[O-]
Status: approved, chemically balanced.
Gene Ontology function: GO:0047469 4-carboxymethyl-4-methylbutenolide mutase activity
Cross-references: MetaCyc 5.4.99.14-RXN; KEGG R04510
Comment: Published in: Bruce, N.C. and Cain, R.B. β-Methylmuconolactone, a key intermediate in the dissimilation of methylaromatic compounds by a modified 3-oxoadipate pathway evolved in nocardioform actinomycetes. FEMS Microbiol. Lett. 50 (1988) 233–239.

Enzymes curated in Swiss-Prot (2 proteins, 2 organisms):
- Cupriavidus pinatubonensis (strain JMP 134 / LMG 1197) (Cupriavidus necator (strain JMP 134)): mmlI, 4-carboxymethyl-4-methylbutenolide mutase (O51799; physiological direction left-to-right; experimental; PMID:2241929, PMID:9461415)
- Pseudomonas reinekei: mmlI, 4-carboxymethyl-4-methylbutenolide mutase (C5MR76; physiological direction left-to-right; experimental; PMID:19801657)
